Pathway figure: The hypothesis that oxidative stress in pancreatic cancer cells is lower than that of normal duct cells
Paper: Cancer Metabolism: What we Can Learn from Proteomic Analysis by Mass Spectrometry. WEIDONG ZHOU, et al. Cancer Genomics Proteomics. ;9(6):373-381. PMC5547437, F1

Caption: The hypothesis that oxidative stress in pancreatic cancer cells is lower than that of normal duct cells. The formation of superoxide needs both oxygen and electron which is leaked from the oxidation of NADH and FADH2 by the respiratory chain in mitochondria. Enzymes in Krebs cycle and β-oxidation are down-regulated in pancreatic cancer cells in order to minimize the oxygen consumption, due to cells’ adaptation to hypoxia. As a result, less pyruvate will flux into mitochondria, and cancer cells adopt anaerobic lactate fermentation and elevated pentose phosphate pathway for biosynthesis of building blocks. Since the NADH generated from glycolysis will be largely consumed for the reduction of pyruvate and since less NADH and FADH2 will be generated by Krebs cycle and β-oxidation, less superoxide anion can be produced due to the availability of electron and oxygen in a hypoxic environment. Consequently, cancer cells express little manganese superoxide dismutase (SOD2) in mitochondria. Due to irreversible gene mutations in the cancer cells, the tumor-derived cell lines can maintain their metabolic phenotype in culture under regular conditions with ample oxygen, exhibiting aerobic glycolysis (Warburg effect).
